MNXR206481: reaction in the MetaNetX namespace

Reaction: PMF [side 1] + pravastatin [side 1] = PMF [side 2] + pravastatin [side 2]
Mass and charge balanced. Transport between compartments.
Compounds:
- PMF (MNXM01; mnx:PMF), H, charge 1, SMILES [H+]
- pravastatin (MNXM680760; chebi:63660), C23H35O7, charge -1, SMILES CC[C@H](C)C(=O)O[C@H]1C[C@H](O)C=C2C=C[C@H](C)[C@H](CC[C@@H](O)C[C@@H](O)CC(=O)[O-])[C@H]21

The same reaction in each source database:
- VMH PVSHtu: h [extracellular] + pravastatin [extracellular] => h [cytosol] + pravastatin [cytosol]
